A drug group

[Class]
* Antiviral
* DG03107  Anti-HIV agent
* DG01647  HIV protease inhibitor
* Metabolizing enzyme substrate
* DG01633  CYP3A/CYP3A4 substrate
* DG02913  CYP3A4 substrate
* Metabolizing enzyme inhibitor
* DG02852  CYP3A/CYP3A4 inhibitor
* DG01522  CYP3A4 inhibitor

Name of this drug group: Darunavir
KEGG drug group DG00659

[Members]
* D03656  Darunavir (USAN/INN)
* D06478  Darunavir ethanolate (JAN)  <JP/US>

[Comment]
* ATC code: J05AE10
